# Ceramide phosphoethanolamine (t20:0)

SwissLipids class SLM:000399785.
Abbreviation: PE-Cer(t20:0)
Synonyms: N-acyl-4-hydroxyeicosasphinganine-1-phosphoethanolamine
Parent class: Ceramide phosphoethanolamine
Formula: C23H48N2O7PR
SMILES: CCCCCCCCCCCCCCCC[C@@H](O)[C@@H](O)[C@H](COP([O-])(=O)OCC[NH3+])NC([*])=O
ChEBI: CHEBI:82909
Lipid structures in the class: 85